One lipid class (a kind of Ganglioside), from SwissLipids.
SMILES: [C@@]1(O[C@H]2[C@H]([C@H](O[C@H]([C@@H]2O)O[C@@H]3[C@H](O[C@@H](OC[C@@H]([C@@H](*)O)NC(=O)*)[C@@H]([C@H]3O)O)CO)CO)O[C@H]4[C@@H]([C@H]([C@@H](O)[C@H](O4)CO)O[C@@H]5O[C@@H]([C@@H]([C@@H]([C@H]5O)O)O[C@H]6[C@@H]([C@H]([C@@H](O)[C@H](O6)CO)O)NC(C)=O)CO)NC(C)=O)(O[C@]([C@H](NC(=O)C)[C@H](C1)O)([C@@H]([C@H](O)CO)O)[H])C([O-])=O

This is N-acetyl-beta-D-galactosaminyl-(1->4)-beta-D-galactosyl-(1->3)-N-acetyl-beta-D-galactosaminyl-(1->4)-[N-acetyl-alpha-neuraminosyl-(2->3)]-beta-D-galactosyl-(1->4)-beta-D-glucosyl-(11')-ceramide(1-).